Organism: Homo sapiens

Regulation collected from pathway and interaction resources:
- ETS1 (Protein C-ets-1) represses transcription of [this gene product] [TransmiR; PMID 24080728]
- HIF1A (Hypoxia-inducible factor 1-alpha) induces transcription of [this gene product] [TransmiR; PMID 26460070]
- IL6 (Interleukin-6) represses transcription of [this gene product] [TransmiR; PMID 20146264]
- NFKB1 (Nuclear factor NF-kappa-B p105 subunit) induces transcription of [this gene product] [TransmiR; PMID 21113131]
- POU5F1 (POU domain, class 5, transcription factor 1) induces transcription of [this gene product] [TransmiR; PMID 24960162]
- PPARA (Peroxisome proliferator-activated receptor alpha) induces transcription of [this gene product] [TransmiR; PMID 26460070]
- SOX2 (Transcription factor SOX-2) represses transcription of [this gene product] [TransmiR; PMID 25156079]

Target: hsa-miR-301;hsa-miR-301a
Identifier: MIMAT0000688